# PTPRC (protein tyrosine phosphatase receptor type C)

Organism: Homo sapiens
Source: PhosphoSitePlus regulatory sites

Modified sites with a known effect (1):
- Y1218 phosphorylation: MVSTFEQyQFLYDVI | domain Y_phosphatase | function: activity, induced; molecular association, regulation | protein binding: Lck (induced) | PMID 7507203

Protein type: EC 3.1.3.48; Membrane protein, integral; Motility/polarity/chemotaxis; PHOSPHATASE; Receptor protein phosphatase, tyrosine
UniProt: P08575
